DOCK9-AS1 (Homo sapiens): relations recorded in Comparative Toxicogenomics Database

DOCK9-AS1 is affected by Lactic Acid [PMID 30851411].